ginsenoslaloside-I
Homo sapiens, Comparative Toxicogenomics Database, MeSH C000612923

Effects on cell and tissue processes:
- ginsenoslaloside-I results in decreased cell population proliferation, in Hep G2 Cells (PMID 26420067)
- ginsenoslaloside-I results in decreased cell population proliferation, in HL-60 Cells (PMID 26420067)
